MNXR140820: reaction in the MetaNetX namespace

Reaction: Isozeaxanthin + 2 Acceptor = 2 a reduced two electron carrier + 3,4,3',4'-tetradehydroisozeaxanthin
Not balanced or not checked.
Compounds:
- Isozeaxanthin (MNXM11929; chebi:176095), C40H56O2, charge 0, SMILES CC1=C(/C=C/C(C)=C/C=C/C(C)=C/C=C/C=C(C)/C=C/C=C(C)/C=C/C2=C(C)C(O)CCC2(C)C)C(C)(C)CCC1O
- Acceptor (MNXM8975; keggC:C00028)
- a reduced two electron carrier (MNXM36; metacycM:Donor-H2), H4*, charge 0, SMILES [H][*]([H])([H])[H]
- 3,4,3',4'-tetradehydroisozeaxanthin (MNXM722818; metacycM:CPD-7854), C40H52O2, charge 0, SMILES CC1=C(/C=C/C(C)=C/C=C/C(C)=C/C=C/C=C(C)/C=C/C=C(C)/C=C/C2=C(C)C(O)=CCC2(C)C)C(C)(C)CC=C1O

The same reaction in each source database:
- MetaCyc RXN-8193: isozeaxanthin + 2 an oxidized electron carrier => 3,4,3',4'-tetradehydroisozeaxanthin + 2 a reduced two electron carrier
- ModelSEED rxn42340: 2 Acceptor + 4,4'-dihydro-beta,beta-carotene = 3,4,3',4'-tetradehydroisozeaxanthin + 2 Donor-H2
